SEED subsystem: Glutamine synthetases

Functional roles, each with the reactions it catalyses.

Glutamine synthetase type I (EC 6.3.1.2)
  ATP + NH3 + L-Glutamate <=> ADP + Phosphate + L-Glutamine + H+ (rxn00187)
  ATP + NH3 + Undecaprenyl-diphospho-N-acetylmuramoyl-(N-acetylglucosamine)-L-alanyl-D-glutamyl-L-lysyl-D-alanyl-D-alanine <=> ADP + Phosphate + H+ + Undecaprenyl-diphospho-N-acetylmuramoyl-(N-acetylglucosamine)-L-alanyl-D-glutaminyl-L-lysyl-D-alanyl-D-alanine (rxn03406)
  ATP + NH3 + Undecaprenyl-diphospho-N-acetylmuramoyl-(N-acetylglucosamine)-L-alanyl-gamma-D-glutamyl-L-lysyl-D-alanyl-D-alanine <=> ADP + Phosphate + H+ + Undecaprenyl-diphospho-N-acetylmuramoyl-(N-acetylglucosamine)-L-alanyl-D-isoglutaminyl-L-lysyl-D-alanyl-D-alanine (rxn03407)
  ATP + NH3 + Undecaprenyl-diphospho-N-acetylmuramoyl--N-acetylglucosamine-L-ala-D-glu-meso-2-6-diaminopimeloyl-D-ala-D-ala <=> ADP + Phosphate + H+ + Undecaprenyl-diphospho-N-acetylmuramoyl-(N-acetylglucosamine)-L-alanyl-D-glutaminyl-meso-2,6-diaminopimeloyl-D-alanyl-D-alanine (rxn03409)
Glutamine synthetase type II, eukaryotic (EC 6.3.1.2)
  ATP + NH3 + L-Glutamate <=> ADP + Phosphate + L-Glutamine + H+ (rxn00187)
Glutamine synthetase type III, GlnN (EC 6.3.1.2)
  ATP + NH3 + L-Glutamate <=> ADP + Phosphate + L-Glutamine + H+ (rxn00187)
Glutamine synthetase, clostridia type (EC 6.3.1.2)
  ATP + NH3 + L-Glutamate <=> ADP + Phosphate + L-Glutamine + H+ (rxn00187)
Putative glutamine synthetase, Rickettsiales type (EC 6.3.1.2)
  ATP + NH3 + L-Glutamate <=> ADP + Phosphate + L-Glutamine + H+ (rxn00187)

Class: Amino Acids and Derivatives > Glutamine, glutamate, aspartate, asparagine; ammonia assimilation